Caption: The hypothetical metabolic pathway responsible for the enrichment of flavonoids is involved in M. For the whole, the compound frame in red represents up-regrated relative content, the compound frame in tawny represents the down-regrated relative content, while the substances without frames are the intermediate metabolites in the metabolic pathway. The green line and frame represent flavone and flavonol biosynthesis; the blue line and frame represent flavonoid biosynthesis; the yellow line and frame represent anthocyanin biosynthesis. (For interpretation of the references to colour in this figure legend, the reader is referred to the web version of this article.)
Paper: Evaluating of effects for the sequence fermentation with M. pulcherrima and I. terricola on mulberry wine fermentation: Physicochemical, flavonoids, and volatiles profiles. Haotian Xu, et al. Food Chem X. 2024 Dec 30;24(NA). PMC11838122, F3
Pathway figure: Hypothetical metabolic pathway responsible for the enrichment of flavonoids is involved in M
